MNXR170117: reaction in the MetaNetX namespace

Reaction: AH2 (MNXM1105763) + 2-(5Z,8Z,11Z,14Z)-eicosatetraenoyl-sn-glycero-3-phosphocholine (MNXM1369680) + O2 (MNXM735438) = A (MNXM35) + 2-[(15R)-hydroxy-(5Z,8Z,11Z,13E)-eicosatetraenoyl]-sn-glycero-3-phosphocholine (MNXM745322) + H2O (WATER)
Not balanced or not checked.
Compounds:
- AH2 (MNXM1105763; chebi:17499), H4*, charge 0, SMILES [H][*]([H])([H])[H]
- 2-(5Z,8Z,11Z,14Z)-eicosatetraenoyl-sn-glycero-3-phosphocholine (MNXM1369680; chebi:76079), C28H50NO7P, charge 0, SMILES CCCCC/C=C\C/C=C\C/C=C\C/C=C\CCCC(=O)O[C@H](CO)COP(=O)([O-])OCC[N+](C)(C)C
- O2 (MNXM735438; chebi:15379), O2, charge 0, SMILES O=O
- A (MNXM35; chebi:13193), H4*, charge 0, SMILES [H][*]([H])([H])[H]
- 2-[(15R)-hydroxy-(5Z,8Z,11Z,13E)-eicosatetraenoyl]-sn-glycero-3-phosphocholine (MNXM745322; chebi:137583), C28H50NO8P, charge 0, SMILES CCCCC[C@@H](O)/C=C/C=C\C/C=C\C/C=C\CCCC(=O)O[C@H](CO)COP(=O)([O-])OCC[N+](C)(C)C
- H2O (WATER; mnx:WATER), H2O, charge 0, SMILES [H]O[H]

The same reaction in each source database:
- Rhea 53680: 2-(5Z,8Z,11Z,14Z)-eicosatetraenoyl-sn-glycero-3-phosphocholine + AH2 + O2 = 2-[(15R)-hydroxy-(5Z,8Z,11Z,13E)-eicosatetraenoyl]-sn-glycero-3-phosphocholine + A + H2O
